Drug: Imlifidase (USAN/INN)
KEGG drug D11470
Also called: Idefirix (TN)

[Properties]
  Formula: C1575H2400N422O477S6
  Exact mass: 35049.4840
  Mol weight: 35070.85
  Type: Peptide
  Sequence: MDSFSANQEI RYSEVTPYHV TSVWTKGVTP PANFTQGEDV FHAPYVANQG WYDITKTFNG KDDLLCGAAT AGNMLHWWFD QNKDQIKRYL EEHPEKQKIN FNGEQMFDVK EAIDTKNHQL DSKLFEYFKE KAFPYLSTKH LGVFPDHVID MFINGYRLSL TNHGPTPVKE GSKDPRGGIF DAVFTRGDQS KLLTSRHDFK EKNLKEISDL IKKELTEGKA LGLSHTYANV RINHVINLWG ADFDSNGNLK AIYVTDSDSN ASIGMKKYFV GVNSAGKVAI SAKEIKEDNI GAQVLGLFTL STGQDSWNQT N

[Efficacy]
  Immunosuppressant, Immunoglobulin modulator (enzyme)

[Classification]
  Anatomical Therapeutic Chemical (ATC) classification > L ANTINEOPLASTIC AND IMMUNOMODULATING AGENTS > L04 IMMUNOSUPPRESSANTS > L04A IMMUNOSUPPRESSANTS > L04AA Selective immunosuppressants > L04AA41 Imlifidase
  New drug approvals in Europe [br08329.html] > European public assessment reports (EPAR) authorised medicine
  New drug approvals in the USA, Europe and Japan [br08328.html] > Approval dates by FDA, EMA and PMDA

[Comment]
  Pre-transplant treatment to make patients with donor specific IgG eligible for kidney transplantation
  ATC code: L04AA41

[Cross-references]
  CAS: 1947415-68-0
  PubChem: 384585446
